MNXR205760: reaction in the MetaNetX namespace

Reaction: 2 Fatty-Acid-Ld-Tg1-Pool + 3-Hydroxyacyl-Group-Of-Bacterial-Toxin = 3-(Acyloxy)Acyl-Group-Of-Bacterial-Toxin + 2 H2O
Not balanced or not checked.
Compounds:
- Fatty-Acid-Ld-Tg1-Pool (MNXM1563674; vmhM:HC02065), CHO2*, charge 0, SMILES [*]C(=O)O
- 3-Hydroxyacyl-Group-Of-Bacterial-Toxin (MNXM1563740; vmhM:M00774), C52H91N2O23P2*5, charge -2, SMILES [*]CCCCCCCC(O)CC(=O)N[C@H]1[C@H](OC[C@H]2O[C@H](OP(=O)([O-])O)[C@H](NC(=O)CC(O)CCCCCCC[*])[C@@H](OC(=O)CC(O)CCCCCCC[*])[C@@H]2O)O[C@H](CO[*])[C@@H](OP(=O)([O-])O)[C@@H]1OC(=O)CC(O)CCCCCCC[*]
- 3-(Acyloxy)Acyl-Group-Of-Bacterial-Toxin (MNXM1563739; vmhM:M00683), C54H89N2O25P2*7, charge -2, SMILES [*]CCCCCCCC(O)CC(=O)N[C@H]1[C@@H](OP(=O)([O-])O)O[C@H](CO[C@@H]2O[C@H](CO[*])[C@@H](OP(=O)([O-])O)[C@H](OC(=O)CC(CCCCCCC[*])OC([*])=O)[C@H]2NC(=O)CC(CCCCCCC[*])OC([*])=O)[C@@H](O)[C@@H]1OC(=O)CC(O)CCCCCCC[*]
- H2O (WATER; mnx:WATER), H2O, charge 0, SMILES [H]O[H]

The same reaction in each source database:
- VMH HMR_9554: 2 Water + 3-(Acyloxy)Acyl-Group-Of-Bacterial-Toxin => 2 Fatty-Acid-Ld-Tg1-Pool + 3-Hydroxyacyl-Group-Of-Bacterial-Toxin
